Pathway figure: This study
Paper: Transcriptomics Reveals Effect of Pulsatilla Decoction Butanol Extract in Alleviating Vulvovaginal Candidiasis by Inhibiting Neutrophil Chemotaxis and Activation via TLR4 Signaling. Hui Wu, et al. Pharmaceuticals (Basel). 2024 May;17(5). PMC11124330, F17
Text mining of the figure suggests these Homo sapiens genes: S100A9, S100A8, TLR4, MYD88, CXCL3, CXCL5

Caption: Schematic illustration of this study. BEPD regulates neutrophil recruitment and chemotaxis by inhibiting the release of S100A8/A9 and downregulating the TLR4/MyD88/NF-κB signaling pathway. Consequently, the release of IL-1β, IL-6, TNF-α, and LDH, as well as chemokines (CXCL1, CXCL3 and CXCL5), is reduced, which ultimately protects the vaginal mucosa of VVC mice
